Organism: Bos taurus
Type: enzyme
EC: 3.1.1.47
General function: Amino acid transport and metabolism
Specific function: Inactivates PAF by removing the acetyl group at the sn-2 position. This is a catalytic subunit.

Associated metabolites
Acetic acid

Protein: Platelet-activating factor acetylhydrolase IB subunit beta (gene PAFAH1B2, UniProt P68401, BMDBP00947)